# (Gal)2 (GalNAc)1 (Glc)1 (Neu5Ac)1 (Cer)1
KEGG glycan G05470

Properties
Mass: 980.9 (Cer)
Composition: (Gal)2 (GalNAc)1 (Glc)1 (Neu5Ac)1 (Cer)1

Cross-references
CCSD
GlyTouCan: G67785RW
JCGGDB: JCGG-STR026431
